PPP1R1A (Homo sapiens): relations recorded in Comparative Toxicogenomics Database
Gene-to-gene relations here were derived automatically, often by joining two papers through a shared chemical. They need not mean that one gene acts on the other.

PPP1R1A has its expression controlled by INS [PMID 28628672]; NOG [PMID 27188386].
PPP1R1A is affected by 17beta-estradiol [PMID 19484750, 20106945, 32145629, 36828454]; 2,3,7,8-tetrachlorodibenzodioxine [PMID 20106945]; 3-isobutyl-1-methyl-7H-xanthine [PMID 28628672]; 4,4'-sulfonyldiphenol [PMID 31601247]; N-Nitrosopyrrolidine [PMID 32234424]; N-methyl-4-phenylpyridinium [PMID 24810058]; O-methyleugenol [PMID 32234424]; Resveratrol [PMID 23557933]; Rosiglitazone [PMID 25572481]; aflatoxin B1 [PMID 20106945, 22100608, 27153756]; all-trans-retinoic acid [PMID 21934132]; benzo[a]pyrene [PMID 20106945, 21871943, 27901495, 32234424]; bisphenol A [PMID 28628672, 31601247, 36828454]; cyclosporin A [PMID 20106945, 27989131]; dexamethasone [PMID 25047013, 28628672]; dorsomorphin [PMID 27188386]; entinostat [PMID 27188386]; fonofos [PMID 22847954]; fulvestrant [PMID 31601247]; indometacin [PMID 28628672]; mercury dibromide [PMID 26272509, 27188386]; methylmercury chloride [PMID 28001369]; nickel atom [PMID 25583101]; panobinostat [PMID 26272509, 27188386]; paracetamol [PMID 21420995, 26690555, 29067470].
PPP1R1A is affected by parathion [PMID 22847954]; perfluorononanoic acid [PMID 32588087]; phenylmercury acetate [PMID 26272509, 27188386]; progesterone [PMID 21540246]; quercetin [PMID 15309432]; silicon dioxide [PMID 25895662]; sodium arsenite [PMID 29301061]; sunitinib [PMID 31533062]; terbufos [PMID 22847954]; testosterone [PMID 20403060, 33359661]; trichostatin A [PMID 24935251]; triclosan [PMID 30510588]; triphenyl phosphate [PMID 28934090]; troglitazone [PMID 28934090]; valproic acid [PMID 23179753, 25979313, 27188386, 28001369]; zearalenone [PMID 36828454]; zoledronic acid [PMID 24714768].